Organism: Acidovorax ebreus (strain TPSY) (Diaphorobacter sp. (strain TPSY))

Sub-pathway: L-glutamate 5-semialdehyde from L-glutamate
Step 1 of 2: Glutamate 5-kinase, gene proB (Dtpsy_0773), UniProt B9MDZ8, EC 2.7.2.11
  L-glutamate + ATP = L-glutamyl 5-phosphate + ADP [RHEA:14877]
  Location: Cytoplasm
  Evidence for the pathway: by sequence model
Step 2 of 2: Gamma-glutamyl phosphate reductase, gene proA (Dtpsy_3262), UniProt B9MH63, EC 1.2.1.41
  L-glutamate 5-semialdehyde + phosphate + NADP(+) = L-glutamyl 5-phosphate + NADPH + H(+) [RHEA:19541]
  Location: Cytoplasm
  Evidence for the pathway: by sequence model

Pathway: L-proline biosynthesis (amino-acid biosynthesis) in Acidovorax ebreus (strain TPSY) (Diaphorobacter sp. (strain TPSY)).
